# EXTL3 mutation
KEGG variant 2137v1, Homo sapiens
Type: Loss of function
Gene: EXTL3  exostosin like glycosyltransferase 3

Variations
mutations; OmimVar: 605744

Networks
Glycosaminoglycan biosynthesis (nt06029)

Diseases
Immunoskeletal dysplasia with neurodevelopmental abnormalities (H02491)

References
Oud MM et al. Mutations in EXTL3 Cause Neuro-immuno-skeletal Dysplasia Syndrome. Am J Hum Genet 100:281-296 (2017) doi:10.1016/j.ajhg.2017.01.013
